Hepcidin pathway and the regulation of body iron homeostasis
Revisiting hemochromatosis: genetic vs. phenotypic manifestations. Gregory J. Anderson, et al. Ann Transl Med. 2021 Apr;9(8):731. PMC8106074, F1

The hepcidin pathway and the regulation of body iron homeostasis. Hepcidin is the master regulator of body iron homeostasis. It is synthesized predominantly by hepatocytes and, after secretion, binds to the iron export protein ferroportin (FPN) and removes it from the surface of target cells. This in turn decreases iron export from these cells. Macrophages and intestinal enterocytes are prime targets, but most cells express FPN on their surface. The HAMP gene, which encodes hepcidin, is regulated by a complex series of upstream signalling pathways. The bone morphogenetic protein (BMP)/SMAD pathway is the core regulatory pathway that responds to body iron requirements. Mutations in various proteins that modulate signalling through this pathway lead to hemochromatosis by reducing hepcidin expression. These include hemojuvelin (HJV) which acts as a BMP co-receptor, and homeostatic iron regulator (HFE) and transferrin receptor 2 (TFR2), which modulate signalling through the BMP/SMAD pathway via mechanisms that are not yet fully understood. Increased body iron levels normally stimulate hepcidin expression via the BMP/SMAD pathway, while proinflammatory cytokines increase hepcidin by signalling through the JAK/STAT pathway. The suppression of hepcidin by enhanced erythropoiesis is, at least in part, mediated by erythroferrone.

Text mining of the figure suggests these Homo sapiens genes: TMPRSS6, HJV, BMP2, BMP6, TFR2, HFE, JAK1, STAT3, HAMP
